# ModE3 - Alcaligenaceae

Organism: Alcaligenaceae
Source: RegPrecise 3
Regulator type: Transcription factor
Genomes: Bordetella bronchiseptica RB50 (4 genes); Bordetella petrii DSM 12804 (11 genes)
Most common sites: CTATGCAATTCGTTTCATAT, ATATGAAACGAATTGCATAG, CTATGCAAAGTTATTCATAT, ATATGAATAACTTTGCATAG, GTATGCAAAGCATTTCATAT

Regulated gene orthologs, most conserved first:
- tupA (Tungstate ABC-type transporter, permease protein): 2 of 2 genomes (BB2127, Bpet4655)
- tupC (Tungstate ABC-type transporter, ATP-binding protein): 2 of 2 genomes (BB2128, Bpet4654)
- tupB (Tungstate ABC-type transporter, substrate-binding protein): 2 of 2 genomes (BB2129, Bpet4653)
- modE3 (Molybdate-responsive transcriptional regulator ModE): 2 of 2 genomes (BB2126, Bpet4656)
- fdoX (Putative subunit of formate dehydrogenase): 1 of 2 genomes (Bpet4663)
- fdoG (Formate dehydrogenase-O, major subunit (EC 1.2.1.2)): 1 of 2 genomes (Bpet4662)
- fdoH (Formate dehydrogenase-O, iron-sulfur subunit (EC 1.2.1.2)): 1 of 2 genomes (Bpet4661)
- fdoY (Putative subunit of formate dehydrogenase): 1 of 2 genomes (Bpet4660)
- fdoI (Formate dehydrogenase-O, gamma subunit (EC 1.2.1.2)): 1 of 2 genomes (Bpet4659)
- fdoZ (Putative subunit of formate dehydrogenase): 1 of 2 genomes (Bpet4658)
- fdhD (Formate dehydrogenase chain D (EC 1.2.1.2)): 1 of 2 genomes (Bpet4657)

Biological process: Tungsten homeostasis
Effector: Tungsten
Regulator family: ModE
